ADP-ribose diphosphatase (EC 3.6.1.13): catalytic mechanism

The ADP-ribose-specific Nudix hydrolase from Mycobacterium tuberculosis (MT-ADPRase or ADPR pyrophosphatase) is part of the family of Nudix hydrolases with the characteristic Nudix box that catalyse hydrolysis of nucleoside diphosphate derivatives. Divalent magnesium or manganese ions are required for activity. Differences in binding sites of the M. tuberculosis enzyme and the human homologue suggest a possible target for antituberculosis drug treatment.
Reference protein: O33199
Reaction: ADP-D-ribose(2-) (CHEBI:57967) + water (CHEBI:15377) => aldehydo-D-ribose 5-phosphate(2-) (CHEBI:58273) + 2 hydron (CHEBI:15378) + adenosine 5'-monophosphate(2-) (CHEBI:456215)

Mechanism proposal 1 (rating 3 of 3): Glu 142, activated by a metal ion, acts as a general base catalyst in activating a water molecule for nucleophilic attack on the alpha-phosphate of the substrate. the water is also activated by binding to two manganese ions. The charges in the alpha-phosphate are stabilised by the metal ions. Charges in the beta-phosphate are stabilised by a metal ion and the Arg 64 side-chain.
Step 1. A water molecule is activated for nucleophilic attack through polarization by Mn2+ and through its deprotonation by Glu 142. The activated water then attacks the Phosphorus of the alpha-phosphate which results in the cleavage of the phosphoanhydride bond.
Chemical components: bimolecular nucleophilic addition, overall product formed, unimolecular elimination by the conjugate base, coordination to a metal ion, overall reactant used, proton transfer
References: Mechanism of theEscherichia coliADP-Ribose Pyrophosphatase, a Nudix Hydrolase†,‡ (PMID:12135348); Structure and Mechanism of MT-ADPRase, a Nudix Hydrolase from Mycobacterium tuberculosis (PMID:12906832); Structures and mechanisms of Nudix hydrolases. (PMID:15581572); ADP-Ribose Pyrophosphatase Reaction in Crystalline State Conducted by Consecutive Binding of Two Manganese(II) Ions as Cofactors. (PMID:26979298)

Catalytic residues:
- Glu93 (Glu93 in PDB 1mqw chain A, CATH 3.90.79.10): metal ligand
- Glu97 (Glu97 in PDB 1mqw chain A, CATH 3.90.79.10): metal ligand
- Ala76 (Ala76 in PDB 1mqw chain A, CATH 3.90.79.10), main-C: metal ligand
- Arg64 (Arg64 in PDB 1mqw chain A, CATH 3.90.79.10): electrostatic stabiliser
- Glu142 (Glu142 in PDB 1mqw chain A, CATH 3.90.79.10): metal ligand, proton acceptor
